EC 4.1.1.36: phosphopantothenoylcysteine decarboxylase

Reaction catalysed:
- N-[(R)-4-phosphopantothenoyl]-L-cysteine + H(+) = (R)-4'-phosphopantetheine + CO2
Other names: N-[(R)-4'-phosphopantothenoyl]-L-cysteine carboxy-lyase
Class: Lyases (EC 4.-.-.-) > Carbon-carbon lyases (EC 4.1.-.-) > Carboxy-lyases (EC 4.1.1.-)
Rhea reactions: N-[(R)-4-phosphopantothenoyl]-L-cysteine + H(+) = (R)-4'-phosphopantetheine + CO2 (RHEA:16793)
Cofactors recorded on its proteins: FMN (27), Mg(2+) (17)
Pathways recorded on its proteins:
- Cofactor biosynthesis; coenzyme A biosynthesis; CoA from (R)-pantothenate (40)
- Cofactor biosynthesis; coenzyme A biosynthesis (2)

Swiss-Prot proteins (27 in 25 organisms):
- Aliivibrio fischeri (strain ATCC 700601 / ES114) (Vibrio fischeri): coaBC (Q5E8M6)
- Arabidopsis thaliana (Mouse-ear cress): HAL3A (Q9SWE5), HAL3B (P94063)
- Bacillus subtilis (strain 168): coaBC (O35033)
- Borreliella burgdorferi (strain ATCC 35210 / DSM 4680 / CIP 102532 / B31) (Borrelia burgdorferi): coaBC (O51752)
- Dictyostelium discoideum (Social amoeba): ppcdc (Q54Y51)
- Escherichia coli (strain K12): coaBC (P0ABQ0)
- Escherichia coli O6:H1 (strain CFT073 / ATCC 700928 / UPEC): coaBC (P0ABQ1)
- Glycine max (Soybean) (Glycine hispida): HAL3A (C6SZ50), HAL3B (C6TA59)
- Haemophilus influenzae (strain ATCC 51907 / DSM 11121 / KW20 / Rd): coaBC (P44953)
- Homo sapiens (Human): PPCDC (Q96CD2)
- Malus domestica (Apple) (Pyrus malus): HAL3 (A0A498JQK2)
- Methanocaldococcus jannaschii (strain ATCC 43067 / DSM 2661 / JAL-1 / JCM 10045 / NBRC 100440) (Methanococcus jannaschii): coaBC (Q58323)
- Mus musculus (Mouse): Ppcdc (Q8BZB2)
- Mycobacterium bovis (strain ATCC BAA-935 / AF2122/97): coaBC (P67734)
- Mycobacterium tuberculosis (strain ATCC 25618 / H37Rv): coaBC (P9WNZ1)
- Mycobacterium tuberculosis (strain CDC 1551 / Oshkosh): coaBC (P9WNZ0)
- Mycolicibacterium smegmatis (strain ATCC 700084 / mc(2)155) (Mycobacterium smegmatis): coaBC (A0QWT2)
- Oryza sativa subsp. japonica (Rice): HAL3 (Q69K55)
- Streptococcus mutans serotype c (strain ATCC 700610 / UA159): coaC (Q54433)
- Synechocystis sp. (strain ATCC 27184 / PCC 6803 / Kazusa): coaBC (P73881)
- Thermococcus kodakarensis (strain ATCC BAA-918 / JCM 12380 / KOD1) (Pyrococcus kodakaraensis (strain KOD1)): coaBC (Q5JF17)
- Vibrio cholerae serotype O1 (strain ATCC 39315 / El Tor Inaba N16961): coaBC (Q9KVD1)
- Vibrio parahaemolyticus serotype O3:K6 (strain RIMD 2210633): coaBC (Q87T89)
- Vibrio vulnificus (strain CMCP6): coaBC (Q8DDX8)
- Vibrio vulnificus (strain YJ016): coaBC (Q7MPS9)
